Compound: Bathorhodopsin
KEGG compound C05914

Properties
Formula: C20H28R

Reactions
Rhodopsin + hn <=> Bathorhodopsin (R02905)
Bathorhodopsin <=> Lumirhodopsin (R05041)

Pathways
Retinol metabolism (map00830)

Comment
Generic compound in reaction hierarchy

Cross-references
PubChem: 8202
ChEBI: 2998
